Curated chemical-gene interactions, Comparative Toxicogenomics Database
Organism: Rattus norvegicus

The compound results in decreased activity of protein:
- Ache, Bche (PMID 33497710)

Effects on cell and tissue processes:
- the compound results in decreased carboxylesterase activity, in Serum (PMID 33497710)
- the compound results in decreased carboxylesterase activity, in Liver (PMID 33497710)

Compound: naftalofos (MeSH C008897)
